L-prolyl-[PCP domain within AprLK NRPS] (cpd48889) in ModelSEED biochemistry

formula C19H34N4O9PR2S, charge 1; SMILES *[NH2+][C@@H](COP(=O)([O-])OCC(C)(C)[C@@H](O)C(=O)NCCC(=O)NCCSC(=O)[C@@H]1CCC[NH2+]1)C(*)=O

MetaCyc Prolyl-PCP-AprL

Formed in:
- ATP + L-Proline + a holo-PCP domain within [AprL NRPS] <=> PPi + AMP + L-prolyl-[PCP domain within AprLK NRPS] (rxn58270)
Consumed in:
- apratoxin intermediate-[PCP domain within AprK NRPS] + L-prolyl-[PCP domain within AprLK NRPS] <=> H+ + a holo-PCP domain within [AprK NRPS] + apratoxin intermediate-[PCP domain within AprL NRPS] (rxn57970)